# Palmitoyltransferase ZDHHC3 (gene ZDHHC3, UniProt Q9NYG2, HMDBP12027, locus 3p21.31); also called Protein DHHC1, Zinc finger DHHC domain-containing protein 3, Zinc finger protein 373, DHHC-3

Organism: Homo sapiens
EC: 2.3.1.225, 2.3.1.-
Specific function: Palmitoyltransferase with broad specificity. Palmitoylates GABA receptors on their gamma subunit (GABRG1, GABRG2 and GABRG3), which regulates synaptic clustering and/or cell surface stability. Palmitoylates glutamate receptors GRIA1 and GRIA2, which leads to their retention in Golgi (By similarity).

## Reactions
Palmityl-CoA+protein-cysteine = S-palmitoyl protein + Coenzyme A (experimental data)

## Associated metabolites
Palmityl-CoA; Coenzyme A

## Gene Ontology
Biological process: protein palmitoylation; protein targeting
Cellular component: integral to membrane; Golgi membrane
Molecular function: metal ion binding; zinc ion binding; palmitoyltransferase activity